Zmynd10 (MGI:MGI:2387863)
Organism: Mus musculus
Type: Gene Ontology causal activity model

Annotated activities:
- Zmynd10 has molecular adaptor activity; input Dnah5 [PMID 29916806]
- Zmynd10 acts causally upstream of or within motile cilium assembly [PMID 29916806]
- Zmynd10 acts causally upstream of or within sperm motility [PMID 29916806]
- Zmynd10 acts causally upstream of or within protein folding [PMID 29916806]
- Zmynd10 acts causally upstream of or within outer dynein arm assembly [PMID 29916806]
- Zmynd10 acts causally upstream of or within protein localization to cilium (input axonemal dynein complex) [PMID 29916806]
- Zmynd10 acts causally upstream of or within inner dynein arm assembly [PMID 29916806]
- Zmynd10 acts causally upstream of or within cilium movement (occurs in ependymal cell) [PMID 29916806]
- Zmynd10 has protein binding; input Fkbp8 [PMID 29916806]
- Zmynd10 has protein binding; input Dnah17 [PMID 29916806]
- Zmynd10 has protein binding; input Hsp90aa1 [PMID 29916806]
- Zmynd10 has protein binding; input Dnaaf11 [PMID 29916806]
- Zmynd10 has protein folding chaperone [PMID 29916806]
Other statements:
- Zmynd10 (located in cytoplasm (part of sperm)) [PMID 29916806]
- Zmynd10 (located in cytoplasm (part of spermatid)) [PMID 29916806]